MNXR164227: reaction in the MetaNetX namespace

Reaction: UDP (MNXM1102128) + H(+) (MNXM1) + sarcinaxanthin diglucoside (MNXM818738) = UDP-alpha-D-glucose (MNXM1364019) + sarcinaxanthin monoglucoside (MNXM818737)
Mass and charge balanced.
Compounds:
- UDP (MNXM1102128; chebi:58223), C9H11N2O12P2, charge -3, SMILES O=C1C=CN([C@@H]2O[C@H](COP(=O)([O-])OP(=O)([O-])[O-])[C@@H](O)[C@H]2O)C(=O)N1
- H(+) (MNXM1; mnx:PROTON), H, charge 1, SMILES [H+]
- sarcinaxanthin diglucoside (MNXM818738; metacycM:CPD-20673), C62H92O12, charge 0, SMILES C=C1CCC(C/C=C(\C)CO[C@@H]2O[C@H](CO)[C@@H](O)[C@H](O)[C@H]2O)C(C)(C)C1/C=C/C(C)=C/C=C/C(C)=C/C=C/C=C(C)/C=C/C=C(C)/C=C/C1C(=C)CCC(C/C=C(\C)CO[C@@H]2O[C@H](CO)[C@@H](O)[C@H](O)[C@H]2O)C1(C)C
- UDP-alpha-D-glucose (MNXM1364019; chebi:58885), C15H22N2O17P2, charge -2, SMILES O=C1C=CN([C@@H]2O[C@H](COP(=O)([O-])OP(=O)([O-])O[C@H]3O[C@H](CO)[C@@H](O)[C@H](O)[C@H]3O)[C@@H](O)[C@H]2O)C(=O)N1
- sarcinaxanthin monoglucoside (MNXM818737; metacycM:CPD-20672), C56H82O7, charge 0, SMILES C=C1CC[C@H](C/C=C(\C)CO)C(C)(C)[C@@H]1/C=C/C(C)=C/C=C/C(C)=C/C=C/C=C(C)/C=C/C=C(C)/C=C/[C@@H]1C(=C)CC[C@H](C/C=C(\C)CO[C@@H]2O[C@H](CO)[C@@H](O)[C@H](O)[C@H]2O)C1(C)C
EC numbers: 2.4.1.M35

The same reaction in each source database:
- MetaCyc RXN-19176: UDP-alpha-D-glucose + sarcinaxanthin monoglucoside => sarcinaxanthin diglucoside + UDP + H+
- ModelSEED rxn46638: UDP-glucose + sarcinaxanthin beta-D-glucoside = UDP + sarcinaxanthin di-beta-D-glucoside
